CTHRC1: pathway-derived functional interactions
Reactome functional interaction network. Organism: Homo sapiens.

CTHRC1 acts on [activation] DVL1, DVL2, DVL3.
CTHRC1 is functionally linked, without direction, to [same complex, shared input] FZD5, FZD6, ROR2.